Organism: Homo sapiens
Source: miRTarBase
Content: experimentally tested microRNA to target interactions; genes are those of the organism named

Repressed targets with strong evidence (1):
- TPPP (tubulin polymerization promoting protein): Luciferase reporter assay, Western blotting, Immunohistochemistry (IHC), Immunofluorescence, qRT-PCR, In situ hybridization; PMID 33094864

microRNA: ebv-miR-BART12
